Relations of Homo sapiens TRMT12 in Comparative Toxicogenomics Database, through Pathway Commons
This database curates links between chemicals and genes. Its gene-to-gene pairs are inferred by rule, often only because both genes are linked to the same chemical, so the cited papers may not show a direct effect.

TRMT12 has its expression controlled by INS [PMID 28628672].
TRMT12 is affected by 3-isobutyl-1-methyl-7H-xanthine [PMID 28628672]; 4,4'-sulfonyldiphenol [PMID 28628672]; Arsenic [PMID 25304211]; Resveratrol [PMID 23557933]; Vitamin E [PMID 19244175]; aflatoxin B1 [PMID 27153756]; atrazine [PMID 22378314]; benzo[a]pyrene [PMID 27901495]; cylindrospermopsin [PMID 24921660]; dexamethasone [PMID 28628672]; doxorubicin [PMID 29803840]; ethanol [PMID 29432896]; formaldehyde [PMID 20655997]; indometacin [PMID 28628672]; sodium dodecyl sulfate [PMID 31734321]; urethane [PMID 28818685]; valproic acid [PMID 29154799].